phospholipase A2
Rhea reaction RHEA:15801 (part 1 of 2)

Enzyme classification: EC 3.1.1.4, phospholipase A2
Equation: a 1,2-diacyl-sn-glycero-3-phosphocholine + H2O = a 1-acyl-sn-glycero-3-phosphocholine + a fatty acid + H(+)
Left side:
- a 1,2-diacyl-sn-glycero-3-phosphocholine [1,2-diacyl-sn-glycero-3-phosphocholine]: CHEBI:57643; formula C10H18NO8PR2, charge 0; SMILES [1*]C(=O)OC[C@H](COP(=O)([O-])OCC[N+](C)(C)C)OC([2*])=O
- H2O [water]: CHEBI:15377; formula H2O, charge 0; SMILES O
Right side:
- a 1-acyl-sn-glycero-3-phosphocholine [1-O-acyl-sn-glycero-3-phosphocholine]: CHEBI:58168; formula C9H19NO7PR, charge 0; SMILES [1*]C(=O)OC[C@@H](O)COP(=O)([O-])OCC[N+](C)(C)C
- a fatty acid [fatty acid anion]: CHEBI:28868; formula CO2R, charge -1; SMILES *C(=O)[O-]
- H(+) [hydron]: CHEBI:15378; formula H, charge 1; SMILES [H+]
Reaction SMILES (left to right): [1*]C(=O)OC[C@]([H])(COP(=O)([O-])OCC[N+](C)(C)C)OC([2*])=O.[H]O[H]>>[1*]C(=O)OC[C@@H](O)COP(=O)([O-])OCC[N+](C)(C)C.*C(=O)[O-].[H+]
Status: approved, chemically balanced.
Gene Ontology function: GO:0004623 A2-type glycerophospholipase activity
Cross-references: Reactome R-HSA-8848484.2; MetaCyc PHOSPHOLIPASE-A2-RXN; KEGG R01313
Specific form of: a 1,2-diacyl-sn-glycero-3-phosphocholine + H2O = a monoacyl-sn-glycero-3-phosphocholine + a fatty acid + H(+) (RHEA:44664); a glycerophospholipid + H2O = a 1-acyl-sn-glycero-3-phospholipid + a fatty acid + H(+) (RHEA:67420)
General form of 7 reaction(s):
- 1-hexadecanoyl-2-(9Z-octadecenoyl)-sn-glycero-3-phosphocholine + H2O = 1-hexadecanoyl-sn-glycero-3-phosphocholine + (9Z)-octadecenoate + H(+) (RHEA:38779)
- 1-(9Z-octadecenoyl)-2-hexadecanoyl-sn-glycero-3-phosphocholine + H2O = 1-(9Z-octadecenoyl)-sn-glycero-3-phosphocholine + hexadecanoate + H(+) (RHEA:38847)
- 1-acyl-2-(9Z,12Z)-octadecadienoyl-sn-glycero-3-phosphocholine + H2O = a 1-acyl-sn-glycero-3-phosphocholine + (9Z,12Z)-octadecadienoate + H(+) (RHEA:40643)
- 1-acyl-2-(5Z,8Z,11Z,14Z-eicosatetraenoyl)-sn-glycero-3-phosphocholine + H2O = a 1-acyl-sn-glycero-3-phosphocholine + (5Z,8Z,11Z,14Z)-eicosatetraenoate + H(+) (RHEA:40651)
- 1,2-dihexadecanoyl-sn-glycero-3-phosphocholine + H2O = 1-hexadecanoyl-sn-glycero-3-phosphocholine + hexadecanoate + H(+) (RHEA:41223)
- 1-hexanoyl-2-acyl-sn-glycero-3-phosphocholine + H2O = 1-hexanoyl-sn-glycero-3-phosphocholine + a fatty acid + H(+) (RHEA:53500)
- a 1-(9Z-octadecenoyl)-2-acyl-sn-glycero-3-phosphocholine + H2O = 1-(9Z-octadecenoyl)-sn-glycero-3-phosphocholine + a fatty acid + H(+) (RHEA:62036)

Enzymes curated in Swiss-Prot (605 proteins, 223 organisms):
- Acanthophis antarcticus (Common death adder): Basic phospholipase A2 acanthin-1 (P81236; by sequence model); Basic phospholipase A2 acanthin-2 (P81237; by sequence model); Phospholipase A2 P-elapitoxin-Aa1a alpha chain (P86523; experimental; PMID:20361942)
- Acanthophis rugosus (Rough-scaled death adder) (Acanthophis antarcticus rugosus): Phospholipase A2 acanmyotoxin-1 (P85062; experimental; PMID:12540524)
- Acanthophis sp. (strain Seram) (Seram death adder): Phospholipase A2 acanmyotoxin-2 (P85060; experimental; PMID:16242671); Phospholipase A2 acanmyotoxin-3 (P85061; experimental; PMID:16242671)
- Agkistrodon conanti (Florida cottonmouth) (Agkistrodon piscivorus conanti): Basic phospholipase A2 APC-D49 (C0HKC4; experimental; PMID:28633930)
- Agkistrodon piscivorus leucostoma (Western cottonmouth) (Acontias leucostoma): Acidic phospholipase A2 AplTX-I (A0A411EZW9; experimental; PMID:28063838); Basic phospholipase A2 APL-D49 (C0HKC3; experimental; PMID:28633930); Basic phospholipase A2 (C0HM79; experimental)
- Agkistrodon piscivorus piscivorus (Eastern cottonmouth): Basic phospholipase A2 APP-D49 (P51972; experimental; PMID:28633930, PMID:9013608)
- Anuroctonus phaiodactylus (Mafia scorpion): Phospholipase A2 phaiodactylipin (Q6PXP0; experimental; PMID:15066171)
- Arabidopsis thaliana (Mouse-ear cress): PLA2-DELTA, Phospholipase A2-delta (Q8GV50; by sequence model); PLA2-BETA, Phospholipase A2-beta (Q8GZB4; experimental; PMID:12953106); PLA2-ALPHA, Phospholipase A2-alpha (Q8S8N6; experimental; PMID:16140037); PLA2-GAMMA, Phospholipase A2-gamma (Q9M0D7; experimental; PMID:14550557)
- Beauveria bassiana (strain ARSEF 2860) (White muscardine disease fungus) (Tritirachium shiotae): PLA2, Secretory phospholipase A2 (J4KMY5; physiological direction left-to-right; experimental; PMID:35276754)
- Bitis arietans (African puff adder): Phospholipase A2 bitanarin (P0DKT6; experimental; PMID:21333664)
- Bos taurus (Bovine): PLA2G4A, Cytosolic phospholipase A2 (A4IFJ5; physiological direction left-to-right; by similarity); PRDX6, Peroxiredoxin-6 (O77834; experimental; PMID:9787801); PLA2G1B, Phospholipase A2 (P00593; by similarity); ABHD3, Phospholipase ABHD3 (Q0VC00; physiological direction left-to-right; by similarity); PLA2G3, Group 3 secretory phospholipase A2 (Q1JPB9; physiological direction left-to-right; by similarity); PNPLA2, Patatin-like phospholipase domain-containing protein 2 (Q2KI18; physiological direction left-to-right; by similarity); PLA2G2A, Phospholipase A2, membrane associated (Q56JZ2; physiological direction left-to-right; by sequence model); PLA2G15, Lysosomal phospholipase A and acyltransferase (Q8WMP9; physiological direction left-to-right; by similarity)
- Bothriechis lateralis (Side-striped palm pitviper): Acidic phospholipase A2 BlatPLA2 (C0HJC1; experimental; PMID:23872034)
- Bothrocophias hyoprora (Amazonian hognose viper) (Porthidium hyoprora): Acidic phospholipase A2 PhTX-III (P0DUN0; experimental; PMID:29124136); Basic myotoxic phospholipase A2 PhTX-II (P0DUN1; experimental; PMID:25365526); Basic phospholipase A2 Ph-TX1 (P0DUN2; experimental; PMID:21496495)
- Bothrops alternatus (Urutu) (Rhinocerophis alternatus): Acidic phospholipase A2 SpII RP4 (P86456; experimental; PMID:20331996)
- Bothrops ammodytoides (Yararanata) (Patagonian lancehead): Acidic phospholipase A2 (P86907; experimental; PMID:22975267)
- Bothrops asper (Terciopelo): Basic phospholipase A2 myotoxin I (P20474; experimental; PMID:2327788); Acidic phospholipase A2 2 (P86389; experimental; PMID:20026168)
- Bothrops bilineatus smaragdinus (Two-striped forest-pitviper): Basic phospholipase A2 Bbil-TX (P0DUN5; experimental; PMID:23509754)
- Bothrops brazili (Brazil's lancehead): Basic phospholipase A2 myotoxin-I (P0DQP9; experimental; PMID:18602430); Basic phospholipase A2 BbTX-III (P0DQQ0; experimental; PMID:19539640); Acidic phospholipase A2 braziliase-I (P0DUN3; experimental; PMID:28951306); Acidic phospholipase A2 braziliase-II (P0DUN4; experimental; PMID:28951306)
- Bothrops diporus (Chaco lancehead) (Bothrops neuwiedi diporus): Phospholipase A2 3 (C0HJP9; experimental; PMID:26051123)
- Bothrops insularis (Golden lancehead) (Lachesis insularis): Acidic phospholipase A2 Bi PLA2 (P0DV82; experimental; PMID:17953979); Acidic phospholipase A2 2 (P84397; by similarity); Acidic phospholipase A2 BITP01A (Q8QG87; by sequence model)
- Bothrops jararacussu (Jararacussu): Basic phospholipase A2 BjIV (P0CAR8; by sequence model); Acidic phospholipase A2 BthA-1 (Q8AXY1; experimental; PMID:12167491)
- Bothrops leucurus (Whitetail lancehead): Acidic phospholipase A2 (P0DJ62; experimental; PMID:21699995); Basic phospholipase A2 (P86974; by similarity)
- Bothrops marajoensis (Marajo lancehead): Basic phospholipase A2 Bmaj-9 (B3A0N3; experimental); Basic phospholipase A2 BmjeTX-I (P86803; experimental; PMID:20195718); Basic phospholipase A2 BmjeTX-II (P86804; experimental; PMID:20195718)
- Bothrops mattogrossensis (Pitviper) (Bothrops neuwiedi mattogrossensis): Basic phospholipase A2 BmatTX-III (P0DMK1; experimental; PMID:24724078)
- Bothrops pauloensis (Neuwied's lancehead) (Bothrops neuwiedi pauloensis): Acidic phospholipase A2 (C0HJU3; experimental; PMID:17451767); Acidic phospholipase A2 BpPLA2-TXI (D0UGJ0; by sequence model); Phospholipase A2 neuwieditoxin-1 (P0DM49; experimental); Phospholipase A2 neuwieditoxin-2 (P0DM50; experimental); Basic phospholipase A2 BnpTX-1 (P0DM51; experimental; PMID:15302537); Basic phospholipase A2 BnpTX-2 (P0DM52; experimental; PMID:15302537)
- Bothrops pirajai (Piraja's lancehead): Acidic phospholipase A2 BpirPLA2-I (C9DPL5; experimental; PMID:21331602)
- Bunodosoma caissarum (Sea anemone): Phospholipase A2 (P86780; experimental; PMID:19463845)
- Caenorhabditis elegans: ipla-1, Intracellular phospholipase A1 (G5EEM9; physiological direction left-to-right; experimental; PMID:23007400); ipla-2, Intracellular phospholipase A2 (Q20500; physiological direction left-to-right; by similarity)
- Carcinus aestuarii (Green crab) (Carcinus mediterraneus): Phospholipase A2 (P86517; experimental; PMID:19695876)
- Cerastes cerastes (Horned desert viper): Acidic phospholipase A2 CC-PLA2-1 (P0CAR9; by sequence model); Acidic phospholipase A2 CC-PLA2-2 (P0CAS0; by sequence model); Basic phospholipase A2 Cc2-PLA2 (P0DPS4; by sequence model); Acidic phospholipase A2 Cc1-PLA2 (P21789; experimental; PMID:2402760)
- Cerrophidion godmani (Porthidium godmani) (Bothrops godmani): Basic phospholipase A2 (P0DQP6; experimental; PMID:1524423); Basic phospholipase A2 Ceg-N6 (Q6EER5; by sequence model)
- Condylactis gigantea (Giant Caribbean anemone) (Condylactis passiflora): Phospholipase A2 A2-actitoxin-Cgg2a (D2X8K2; experimental; PMID:20562011)
- Conus magus (Magical cone): Conodipine-M alpha chain (Q9TWL9; experimental; PMID:7876086)
- Conus purpurascens (Purple cone): Conodipine-P3 (A0A5C1ZW08; by similarity); Conodipine-P2 (A0A5C1ZXT8; by similarity); Conodipine-P1 (A0A5C2A2T2; experimental; PMID:30765458)
- Cricetulus griseus (Chinese hamster) (Cricetulus barabensis griseus): PLA2G6, 85/88 kDa calcium-independent phospholipase A2 (A0A3L7I2I8; physiological direction left-to-right; experimental; PMID:9079687)
- Crotalus durissus cumanensis (South American rattlesnake): Phospholipase A2 crotoxin basic chain (P0CAS1; by sequence model); Basic phospholipase A2 CB1 (P0DJN1); Basic phospholipase A2 CB2 (P0DJN3); Basic phospholipase A2 9 (P86805; experimental; PMID:19747981); Basic phospholipase A2 10 (P86806; experimental; PMID:19747981)
- Crotalus durissus ruruima (South American rattlesnake) (Mt. Roraima rattlesnake): Basic phospholipase A2 Cdr-12 (P0CAS3; by sequence model); Basic phospholipase A2 Cdr-13 (P0CAS4; by sequence model); Basic phospholipase A2 A (P86169; experimental; PMID:19013478)
- Crotalus durissus terrificus (South American rattlesnake): Phospholipase A2 crotoxin basic subunit CBd (C0HM14; experimental; PMID:8513799); Phospholipase A2 crotoxin basic chain (P0CAS2; by sequence model); Basic phospholipase A2 F15 (P0CAS5; by sequence model); Basic phospholipase A2 F16 (P0CAS6; by sequence model); Basic phospholipase A2 F17 (P0CAS7; by sequence model); Phospholipase A2 crotoxin basic subunit CBb (P0CG56); Phospholipase A2 crotoxin basic chain 3 (P0DJN5); Phospholipase A2 crotoxin basic chain CBa2 (P24027; by sequence model); Phospholipase A2 crotoxin basic subunit CBc (P62022; by sequence model)
- Crotalus horridus (Timber rattlesnake): Acidic phospholipase A2 CH-E6' (D6MKR0; by sequence model); Basic phospholipase A2 canebraxin B (P0DJN6); Acidic phospholipase CHA-E6a (P0DJR1; experimental; PMID:20347857); Acidic phospholipase A2 CHA-E6b (P0DJR2; experimental; PMID:20347857)
- Crotalus lepidus lepidus (Mottled rock rattlesnake): Basic phospholipase A2 Cll-N6 (P0DJN7; experimental; PMID:15032748)
- Crotalus lutosus (Great basin rattlesnake) (Crotalus oreganus lutosus): Basic phospholipase A2 ColTx-1 (C0HK05; experimental; PMID:26996495)
- Crotalus lutosus abyssus (Grand Canyon rattlesnake) (Crotalus oreganus abyssus): Acidic phospholipase A2 CoaPLA2 (Q7ZTA7; experimental; PMID:24707493)
- Crotalus tzabcan (Yucatan neotropical rattlesnake) (Crotalus simus tzabcan): Phospholipase A2 crotoxin basic subunit CBc (A0A193CHJ5; experimental; PMID:35737043)
- Crotalus viridis viridis (Prairie rattlesnake): Acidic phospholipase A2 Cvv-E6c (P0DJM5; by sequence model); Basic phospholipase A2 Cvv-N6 (Q71QE8; experimental; PMID:12623078, PMID:15032748); Acidic phospholipase A2 Cvv-E6b (Q7ZTA6; by sequence model); Acidic phospholipase A2 Cvv-E6e (Q7ZTA8; by sequence model); Acidic phospholipase A2 Cvv-E6h (Q800C1; by sequence model); Acidic phospholipase A2 Cvv-E6g (Q800C2; by sequence model); Acidic phospholipase A2 Cvv-E6f (Q800C3; by sequence model); Acidic phospholipase A2 Cvv-E6a (Q800C4; by sequence model)
- Daboia russelii (Russel's viper) (Vipera russelii): Acidic phospholipase A2 Drk-a1 (A8CG86; by sequence model); Acidic phospholipase A2 Drk-a2 (A8CG87; by sequence model); Basic phospholipase A2 Drk-b1 (A8CG89; by sequence model); Basic phospholipase A2 Drk-b2 (A8CG90; by sequence model); Basic phospholipase A2 daboxin P (C0HK16; experimental; PMID:27089306); Neutral phospholipase A2 RVV-PFIIc' (P0DKX1); Basic phospholipase A2 VRV-PL-VIIIa (P59071; experimental; PMID:16596639); Basic phospholipase A2 RVV-VD (P81458; by sequence model); Basic phospholipase A2 VRV-PL-V (P84674; experimental); Basic phospholipase A2 3 (P86368; by similarity); Phospholipase A2 1 (P86529; by similarity)
- Deinagkistrodon acutus (Hundred-pace snake) (Agkistrodon acutus): Basic phospholipase A2 DAV-N6 (Q1ZY03; experimental; PMID:8931260); Acidic phospholipase A2 (Q7SID6; by similarity)
- Hemiscorpius lepturus (Scorpion): Phospholipase A2 hemilipin (A0A1L4BJ46; experimental; PMID:26335363); Phospholipase A2 hemilipin-2 (P0DSN5; experimental; PMID:27940138)
- Heterometrus laoticus (Thai giant scorpion): Phospholipase A2 heteromtoxin (P0DMI6; experimental; PMID:23142507)
- Homo sapiens (Human): PLA2G10, Group 10 secretory phospholipase A2 (O15496; physiological direction left-to-right; experimental; PMID:12021277); PLA2G6, 85/88 kDa calcium-independent phospholipase A2 (O60733; physiological direction left-to-right; experimental; PMID:20886109); PLA2G1B, Phospholipase A2 (P04054; experimental; PMID:10681567, PMID:17603006); PLA2G4B, Cytosolic phospholipase A2 beta (P0C869; physiological direction left-to-right; experimental; PMID:10085124, PMID:10358058, PMID:16617059); PLA2G2A, Phospholipase A2, membrane associated (P14555; physiological direction left-to-right; experimental; PMID:10455175, PMID:10681567, PMID:2925633); PRDX6, Peroxiredoxin-6 (P30041; experimental; PMID:10893423, PMID:26830860); PLA2G5, Phospholipase A2 group V (P39877; physiological direction left-to-right; experimental; PMID:23533611, PMID:8300559); PNPLA4, Patatin-like phospholipase domain-containing protein 4 (P41247; physiological direction left-to-right; experimental; PMID:15364929); PLA2G4A, Cytosolic phospholipase A2 (P47712; physiological direction left-to-right; experimental; PMID:10358058, PMID:12672805, PMID:14709560, PMID:16617059, PMID:17472963, PMID:18451993, PMID:7794891, PMID:8619991, PMID:8702602); PLAAT3, Phospholipase A and acyltransferase 3 (P53816; physiological direction left-to-right; experimental; PMID:19047760, PMID:19615464, PMID:20837014, PMID:22605381, PMID:22825852, PMID:22923616); PLA2G4E, Cytosolic phospholipase A2 epsilon (Q3MJ16; physiological direction left-to-right; by similarity); PLA2G4F, Cytosolic phospholipase A2 zeta (Q68DD2; physiological direction left-to-right; experimental; PMID:29158256); PLB1, Phospholipase B1, membrane-associated (Q6P1J6; physiological direction left-to-right; by similarity); PLA2G4D, Cytosolic phospholipase A2 delta (Q86XP0; physiological direction left-to-right; experimental; PMID:14709560); PLA2G15, Lysosomal phospholipase A and acyltransferase (Q8NCC3; physiological direction left-to-right; curator inference; PMID:11790796); ABHD3, Phospholipase ABHD3 (Q8WU67; physiological direction left-to-right; by similarity); PNPLA2, Patatin-like phospholipase domain-containing protein 2 (Q96AD5; physiological direction left-to-right; experimental; PMID:15364929, PMID:17032652); PLAAT5, Phospholipase A and acyltransferase 5 (Q96KN8; experimental; PMID:19000777, PMID:22825852); PLA2G12A, Group XIIA secretory phospholipase A2 (Q9BZM1; by sequence model); PLA2G2F, Group IIF secretory phospholipase A2 (Q9BZM2; physiological direction left-to-right; experimental; PMID:11112443); PGAP6, Post-GPI attachment to proteins factor 6 (Q9HCN3; curator inference; PMID:27881714); PLAAT1, Phospholipase A and acyltransferase 1 (Q9HDD0; physiological direction left-to-right; experimental; PMID:21880860, PMID:22825852, PMID:27623847); PNPLA8, Calcium-independent phospholipase A2-gamma (Q9NP80; physiological direction left-to-right; experimental; PMID:10744668, PMID:10833412, PMID:15695510, PMID:15908428, PMID:17213206, PMID:28442572); PNPLA3, 1-acylglycerol-3-phosphate O-acyltransferase PNPLA3 (Q9NST1; physiological direction left-to-right; experimental; PMID:15364929); PLAAT2, Phospholipase A and acyltransferase 2 (Q9NWW9; physiological direction left-to-right; experimental; PMID:19615464, PMID:22605381, PMID:22825852); PLA2G3, Group 3 secretory phospholipase A2 (Q9NZ20; physiological direction left-to-right; experimental; PMID:12522102, PMID:18801741); PLA2G2E, Group IIE secretory phospholipase A2 (Q9NZK7; physiological direction left-to-right; experimental; PMID:10681567, PMID:28883454); PLAAT4, Phospholipase A and acyltransferase 4 (Q9UL19; physiological direction left-to-right; experimental; PMID:19615464, PMID:22605381, PMID:22825852); PLA2G2D, Group IID secretory phospholipase A2 (Q9UNK4; physiological direction left-to-right; experimental; PMID:10455175, PMID:10681567); PLA2G4C, Cytosolic phospholipase A2 gamma (Q9UP65; physiological direction left-to-right; experimental; PMID:10085124, PMID:10358058, PMID:14529291, PMID:9705332)
- Human parvovirus B19 (strain HV) (HPV B19): vp, Minor capsid protein VP1 (Q9PZT0; experimental; PMID:11702787, PMID:23596524)
- Lachesis acrochorda (Chocoan bushmaster) (Bothrops acrochordus): Acidic phospholipase A2 (C0HMB2; experimental; PMID:38013057)
- Lachesis muta rhombeata (Atlantic forest bushmaster) (Lachesis rhombeata): Phospholipase A2 (B3EWP6; experimental; PMID:26145564)
- Lachesis stenophrys (Central American bushmaster): Acidic phospholipase A2 (P84651; experimental; PMID:18473155)
- Liocheles australasiae (Dwarf wood scorpion): Phospholipase A2 LaPLA2-1 (P0DRM4; experimental; PMID:33340503)
- Micrurus dumerilii (Coral snake): Acidic phospholipase A2 (C0HKB8; experimental; PMID:28315380)
- Micrurus mipartitus (Red-tailed coral snake): Basic phospholipase A2 (C0HKB9; experimental; PMID:21963438, PMID:28315380)
- Mus musculus (Mouse): Prdx6, Peroxiredoxin-6 (O08709; experimental; PMID:26830860); Pla2g4b, Cytosolic phospholipase A2 beta (P0C871; physiological direction left-to-right; experimental; PMID:20705608); Pla2g2a, Phospholipase A2, membrane associated (P31482; experimental; PMID:8425615); Pla2g4a, Cytosolic phospholipase A2 (P47713; physiological direction left-to-right; experimental; PMID:1904318); Pla2g2c, Group IIC secretory phospholipase A2 (P48076; by sequence model); Pla2g5, Phospholipase A2 group V (P97391; experimental; PMID:14962950); Pla2g6, 85/88 kDa calcium-independent phospholipase A2 (P97819; physiological direction left-to-right; experimental; PMID:18937505); Plb1, Phospholipase B1, membrane-associated (Q3TTY0; physiological direction left-to-right; by similarity); Pla2g4f, Cytosolic phospholipase A2 zeta (Q50L41; physiological direction left-to-right; experimental; PMID:15866882, PMID:17293613); Pla2g4e, Cytosolic phospholipase A2 epsilon (Q50L42; physiological direction left-to-right; experimental; PMID:15866882); Pla2g4d, Cytosolic phospholipase A2 delta (Q50L43; physiological direction left-to-right; experimental; PMID:15866882); Pla2g4c, Cytosolic phospholipase A2 gamma (Q64GA5; physiological direction left-to-right; by similarity); Pnpla2, Patatin-like phospholipase domain-containing protein 2 (Q8BJ56; physiological direction left-to-right; by similarity); Pla2g3, Group 3 secretory phospholipase A2 (Q8BZT7; physiological direction left-to-right; by similarity); Pnpla8, Calcium-independent phospholipase A2-gamma (Q8K1N1; physiological direction left-to-right; by similarity); Plaat3, Phospholipase A and acyltransferase 3 (Q8R3U1; physiological direction left-to-right; experimental; PMID:18614531, PMID:19047760, PMID:19136964, PMID:22134920); Pla2g15, Lysosomal phospholipase A and acyltransferase (Q8VEB4; physiological direction left-to-right; experimental; PMID:16837646, PMID:11790796, PMID:15294901, PMID:17626977); Pnpla3, 1-acylglycerol-3-phosphate O-acyltransferase Pnpla3 (Q91WW7; physiological direction left-to-right; by similarity); Abhd3, Phospholipase ABHD3 (Q91ZH7; physiological direction left-to-right; experimental; PMID:21926997); Plaat5, Phospholipase A and acyltransferase 5 (Q9CPX5; experimental; PMID:19000777); Pla2g12a, Group XIIA secretory phospholipase A2 (Q9EPR2; by sequence model); Pgap6, Post-GPI attachment to proteins factor 6 (Q9ESN3; by similarity); Pla2g2e, Group IIE secretory phospholipase A2 (Q9QUL3; physiological direction left-to-right; experimental; PMID:10531313); Pla2g10, Group 10 secretory phospholipase A2 (Q9QXX3; physiological direction left-to-right; experimental; PMID:10531313, PMID:12359733); Pla2g2f, Group IIF secretory phospholipase A2 (Q9QZT4; physiological direction left-to-right; experimental; PMID:11877435); Plaat1, Phospholipase A and acyltransferase 1 (Q9QZU4; physiological direction left-to-right; experimental; PMID:21880860); Pla2g2d, Group IID secretory phospholipase A2 (Q9WVF6; physiological direction left-to-right; experimental; PMID:10531313); Pla2g1b, Phospholipase A2 (Q9Z0Y2; physiological direction left-to-right; by similarity)
- Naja atra (Chinese cobra): Acidic phospholipase A2 natratoxin (A4FS04; experimental; PMID:18247353); Acidic phospholipase A2 1 (P00598; by sequence model); Acidic phospholipase A2 2 (Q91133; by sequence model)
- Naja haje haje (Egyptian cobra): Phospholipase A2 TI-Nh (P0DUG4; experimental; PMID:19622365)
- Naja sputatrix (Malayan spitting cobra) (Naja naja sputatrix): Neutral phospholipase A2 muscarinic inhibitor (Q92084; experimental; PMID:8638927); Neutral phospholipase A2 B (Q92085; by sequence model); Acidic phospholipase A2 C (Q92086; by sequence model); Acidic phospholipase A2 D (Q9I900; by sequence model)
- Ophryacus sphenophrys (Broad-horned pitviper) (Bothrops sphenophrys): Basic phospholipase A2 sphenotoxin subunit B (C0HLF7; experimental; PMID:30205237)
- Opisthacanthus cayaporum (South American scorpion): Phospholipase A2 1 (P86119; experimental; PMID:18502464); Phospholipase A2 2 (P86120; experimental; PMID:18502464)
- Oryctolagus cuniculus (Rabbit): PLA2G2A, Phospholipase A2, membrane associated (P14422; physiological direction left-to-right; by sequence model); PLB1, Phospholipase B1, membrane-associated (Q05017; physiological direction left-to-right; experimental; PMID:8509424); PNPLA8, Calcium-independent phospholipase A2-gamma (Q5XTS1; physiological direction left-to-right; by similarity); PLA2G1B, Phospholipase A2 (Q7M334; by similarity); PLA2G4A, Cytosolic phospholipase A2 (Q9TT38; physiological direction left-to-right; by similarity)
- Ovophis monticola (Chinese mountain pitviper) (Trimeresurus monticola): Acidic phospholipase A2 Omo-E6 (P0DJJ7; physiological direction left-to-right; experimental; PMID:22115990)
- Oxyuranus scutellatus (Coastal taipan): Phospholipase A2 OSC3a (P0DRL0; experimental; PMID:24296315)
- Oxyuranus scutellatus canni (Papuan taipan): Basic phospholipase A2 cannitoxin alpha chain (P0DKT7; experimental; PMID:16135698)
- Oxyuranus scutellatus scutellatus (Australian taipan) (Coastal taipan): Basic phospholipase A2 taipoxin alpha chain (P00614; experimental; PMID:22776098); Phospholipase A2 OS2 (Q45Z47; by sequence model); Phospholipase A2 OS1 (Q4VRI5; experimental; PMID:24296315); Phospholipase A2 taicatoxin (Q7LZG2)
- Pandinus imperator (Emperor scorpion): Phospholipase A2 phospholipin (P0DKU2; experimental; PMID:10556514); Phospholipase A2 imperatoxin-1 (P59888; by sequence model)
- Pithecopus azureus (Orange-legged monkey tree frog) (Phyllomedusa azurea): Phospholipase A2 (C0HLL2; experimental; PMID:31173792)
- Plasmodium falciparum (isolate NF54): PATPL1, Patatin-like phospholipase 1 (W7K139; experimental; PMID:31413195)
- Porthidium ophryomegas (Slender hognose viper): Basic phospholipase A2 (C0HLF0; experimental; PMID:29886171)
- Primate bocaparvovirus 1 (strain Human bocavirus 1 type 1) (HBoV1) (Human bocavirus type 1): VP1, Minor capsid protein VP1 (Q3YPH4; experimental; PMID:17981142)
- Pseudechis porphyriacus (Red-bellied black snake): Basic phospholipase A2 pseudexin A chain (P20258; experimental; PMID:2675391); Basic phospholipase A2 pseudexin B chain (P20259; experimental; PMID:2675391); Phospholipase A2 pseudexin C chain (P20260; by sequence model)
- Pseudocerastes fieldi (Field's horned viper) (Pseudocerastes persicus fieldi): Acidic phospholipase A2 CbIalpha (P0DKR3); Acidic phospholipase A2 CbIbeta (P0DKR4); Basic phospholipase A2 CbII (P0DKR5; experimental; PMID:8588211)
- Rattus norvegicus (Rat): Plaat1, Phospholipase A and acyltransferase 1 (D2KX21; physiological direction left-to-right; by similarity); Pnpla8, Calcium-independent phospholipase A2-gamma (D3ZRC4; physiological direction left-to-right; by similarity); Prdx6, Peroxiredoxin-6 (O35244; experimental; PMID:17652308, PMID:8999971); Plb1, Phospholipase B1, membrane-associated (O54728; physiological direction left-to-right; experimental; PMID:11401559, PMID:9442064, PMID:9442065); Pla2g1b, Phospholipase A2 (P04055; experimental; PMID:17158102); Pnpla2, Patatin-like phospholipase domain-containing protein 2 (P0C548; physiological direction left-to-right; by similarity); Pla2g2a, Phospholipase A2, membrane associated (P14423; physiological direction left-to-right; experimental; PMID:3356705); Pla2g2c, Group IIC secretory phospholipase A2 (P39878; by sequence model); Pla2g4a, Cytosolic phospholipase A2 (P50393; physiological direction left-to-right; by similarity); Pla2g5, Phospholipase A2 group V (P51433; physiological direction left-to-right; by sequence model); Plaat3, Phospholipase A and acyltransferase 3 (P53817; physiological direction left-to-right; experimental; PMID:19047760); Pla2g6, 85/88 kDa calcium-independent phospholipase A2 (P97570; physiological direction left-to-right; experimental; PMID:18937505, PMID:9111008); Plaat5, Phospholipase A and acyltransferase 5 (Q4KLN5; by similarity); Pla2g15, Lysosomal phospholipase A and acyltransferase (Q675A5; physiological direction left-to-right; experimental; PMID:15294901); Pla2g10, Group 10 secretory phospholipase A2 (Q9QZT3; physiological direction left-to-right; by similarity)
- Saccharomyces cerevisiae (strain ATCC 204508 / S288c) (Baker's yeast): LPL1, Lipid droplet phospholipase 1 (Q08448; physiological direction left-to-right; experimental; PMID:25014274)
- Scolopendra dehaani (Thai centipede) (Scolopendra subspinipes dehaani): Phospholipase A2 SSD387 (P0DPT7; experimental; PMID:23148443); Phospholipase A2 (P0DPT8; experimental; PMID:23148443); Phospholipase A2 SSD1043 (P0DPT9; by sequence model)
- Struthio camelus (Common ostrich): PLA2G1B, Phospholipase A2 (P86043; experimental; PMID:17656163)
- Sus scrofa (Pig): PLA2G1B, Phospholipase A2, major isoenzyme (P00592; experimental; PMID:17603006); Phospholipase A2, minor isoenzyme (P04416; by sequence model); PRDX6, Peroxiredoxin-6 (Q9TSX9; by similarity)
- Trimeresurus stejnegeri (Chinese green tree viper) (Viridovipera stejnegeri): Acidic phospholipase A2 Ts-A2 (P0DJP6; by sequence model); Acidic phospholipase A2 Ts-A5 (P0DJP7; by sequence model); Acidic phospholipase A2 CTs-A1 (P0DJP8; by sequence model); Acidic phospholipase A2 CTs-A2 (P0DJP9; by sequence model); Basic phospholipase A2 CTs-G6 (P0DJQ0; by sequence model); Basic phospholipase A2 2 (P82893; by sequence model); Acidic phospholipase A2 4 (P82895; by sequence model); Acidic phospholipase A2 5 (P82896; experimental; PMID:25447533); Basic phospholipase A2 Ts-G6D49 (Q6H3C5; by sequence model); Acidic phospholipase A2 CTs-A3 (Q6H3C6; by sequence model); Acidic phospholipase A2 Ts-A4 (Q6H3C7; by sequence model); Acidic phospholipase A2 Ts-A6 (Q6H3C8; by sequence model); Acidic phospholipase A2 Ts-A3 (Q6H3C9; by sequence model); Acidic phospholipase A2 Ts-A1 (Q6H3D0; by sequence model)
- Trimorphodon lambda (Sonoran lyre snake) (Trimorphodon biscutatus lambda): Phospholipase A2 trimorphin (P84736; experimental; PMID:15225559)
- Urticina crassicornis (Mottled anemone) (Tealia crassicornis): Phospholipase A2 A2-actitoxin-Ucs2a (A7LCJ2; experimental; PMID:20553498)
- Vespa orientalis (Oriental hornet): Orientotoxin-2 (Q7M3V3; experimental; PMID:2742606)
- Vipera ammodytes ammodytes (Western sand viper): Basic phospholipase A2 ammodytoxin A (P00626; experimental; PMID:11027615, PMID:11931665, PMID:15488774, PMID:16156665); Basic phospholipase A2 ammodytoxin C (P11407; by sequence model); Basic phospholipase A2 ammodytoxin B (P14424; experimental; PMID:16156665); Neutral phospholipase A2 ammodytin I2 (P34180; experimental; PMID:16156665); Acidic phospholipase A2 ammodytin I1 (Q910A1; by sequence model)
- Vipera renardi (Steppe viper) (Vipera ursinii renardi): Acidic phospholipase A2 Vur-PL3 (F8QN51; by sequence model); Acidic phospholipase A2 PL1 (F8QN52; by sequence model); Acidic phospholipase A2 Vur-PL2B (F8QN53; experimental; PMID:21185324); Basic phospholipase A2 vurtoxin (F8QN54; experimental; PMID:25522251)
